An enzyme

[Reaction]
caffeoyl-CoA + (R)-3-(3,4-dihydroxyphenyl)lactate = CoA + rosmarinate

[Reactions in KEGG]
Caffeoyl-CoA + (R)-3-(3,4-Dihydroxyphenyl)lactate <=> CoA + Rosmarinate (R03374)

[Substrates]
caffeoyl-CoA; (R)-3-(3,4-dihydroxyphenyl)lactate

[Products]
CoA; rosmarinate

[Pathways]
Tyrosine metabolism (map00350)
Metabolic pathways (map01100)

The enzyme described above: rosmarinate synthase
EC 2.3.1.140
Class: Transferases > Acyltransferases > Transferring groups other than aminoacyl groups
Systematic name: caffeoyl-CoA:(R)-3-(3,4-dihydroxyphenyl)lactate 2'-O-caffeoyl-transferase
Also called: rosmarinic acid synthase; caffeoyl-coenzyme A:3,4-dihydroxyphenyllactic acid caffeoyltransferase; 4-coumaroyl-CoA:4-hydroxyphenyllactic acid 4-coumaroyl transferase; RAS (gene name)

[Comment]
Involved, with EC 1.1.1.237 (hydroxyphenylpyruvate reductase) in the biosynthesis of rosmarinic acid. Characterized from the plant Melissa officinalis L. (lemon balm).

[Orthologs]
rosmarinate synthase (RAS, K21425)

[History]
EC 2.3.1.140 created 1992, modified 2013

[References]
Petersen M and Alfermann AW. Two new enzymes of rosmarinic acid biosynthesis from cell cultures of Coleus blumei: hydroxyphenylpyruvate reductase and rosmarinic acid synthase. Z Naturforsch C: Biosci 43:501-504 (1988)
Petersen M S. Characterization of rosmarinic acid synthase from cell cultures of Coleus blumei. Phytochemistry 30:2877-2881 (1991)
Weitzel C and Petersen M. Cloning and characterisation of rosmarinic acid synthase from Melissa officinalis L. Phytochemistry 72:572-8 (2011) PMID:21354582
